SMARCD2: innate immunity interactions
Curated in InnateDB. Organism: Homo sapiens.

- RNF2 interacts with SMARCD2 (physical association). anti bait coimmunoprecipitation, epithelial cell, prostate gland, PMID 24457600; affinity chromatography technology, PMID 24457600